Reactions of EC class 7.2.2 outside named pathways (BKMS-react)

- Na+-transporting two-sector ATPase (EC 7.2.2.1); Na+/K+-exchanging ATPase (EC 7.2.2.13); P-type Na+ transporter (EC 7.2.2.3); ABC-type Na+ transporter (EC 7.2.2.4): ATP + H2O + n Na+[side 1] = ADP + phosphate + n Na+[side 2]
   note: natural substrates
   ids: MetaCyc 3.6.3.15-RXN,RXN-17739; BRENDA BR22807
- P-type Ca2+ transporter (EC 7.2.2.10); P-type Zn2+ transporter (EC 7.2.2.12): ATP + H2O + Ca2+[side 1] = ADP + phosphate + Ca2+[side 2]
   note: The cellular location of these transporters are plasma membrane. When the terms become available they will be subsituted for 'in' and 'out' compartments in this reaction.; natural substrates
   ids: MetaCyc TRANS-RXN-194; BRENDA BR22808
- Na+-transporting two-sector ATPase (EC 7.2.2.1); Na+/K+-exchanging ATPase (EC 7.2.2.13); H+/K+-exchanging ATPase (EC 7.2.2.19); P-type Na+ transporter (EC 7.2.2.3); P-type K+ transporter (EC 7.2.2.6): ATP + H2O + H+[side 1] + K+[side 2] = ADP + phosphate + H+[side 2] + K+[side 1]
   note: natural substrates
   ids: MetaCyc 3.6.3.10-RXN,TRANS-RXN-2; BRENDA BR26127
- P-type Zn2+ transporter (EC 7.2.2.12); ABC-type Cd2+ transporter (EC 7.2.2.2); Cd2+-exporting ATPase (EC 7.2.2.21): ATP + H2O + Cd2+[side 1] = ADP + phosphate + Cd2+[side 2]
   note: natural substrates
   ids: MetaCyc 3.6.3.3-RXN,RXN-21035; BRENDA BR26131
- P-type Zn2+ transporter (EC 7.2.2.12); P-type Cu2+ transporter (EC 7.2.2.9): ATP + H2O + Cu2+[side 1] = ADP + phosphate + Cu2+[side 2]
   note: natural substrates
   ids: MetaCyc TRANS-RXN-178; BRENDA BR26132
- P-type Zn2+ transporter (EC 7.2.2.12); ABC-type Zn2+ transporter (EC 7.2.2.20); Cd2+-exporting ATPase (EC 7.2.2.21): ATP + H2O + Zn2+[side 1] = ADP + phosphate + Zn2+[side 2]
   note: natural substrates
   ids: MetaCyc ABC-63-RXN,RXN0-5205; BRENDA BR26133
- Na+/K+-exchanging ATPase (EC 7.2.2.13): ATP + H2O + Na+[side 1] + K+[side 2] = ADP + phosphate + Na+[side 2] + K+[side 1]
   note: natural substrates
   ids: MetaCyc 3.6.3.9-RXN; BRENDA BR26135
- P-type Mg2+ transporter (EC 7.2.2.14): ATP + H2O + Mg2+[side 1] = ADP + phosphate + Mg2+[side 2]
   note: natural substrates
   ids: MetaCyc TRANS-RXN-250; BRENDA BR29538
- P-type Cu+ transporter (EC 7.2.2.8); P-type Cu2+ transporter (EC 7.2.2.9): ATP + H2O + Cu+[side 1] = ADP + phosphate + Cu+[side 2]
   note: natural substrates
   ids: MetaCyc RXN-14455; BRENDA BR50818
- ABC-type Ni2+ transporter (EC 7.2.2.11); P-type Zn2+ transporter (EC 7.2.2.12); P-type Mg2+ transporter (EC 7.2.2.14);  (EC 7.2.2.i): ATP + H2O + Ni2+/out = ADP + phosphate + Ni2+/in
   note: natural substrates
   ids: MetaCyc ABC-20-RXN; BRENDA BS141426
- P-type Zn2+ transporter (EC 7.2.2.12); ABC-type Fe3+ transporter (EC 7.2.2.7): ATP + H2O + Fe3+/out = ADP + phosphate + Fe3+/in
   note: natural substrates
   ids: MetaCyc 3.6.3.30-RXN; BRENDA BS141430
- ABC-type ferric hydroxamate transporter (EC 7.2.2.16): ATP + H2O + iron ferrichrome/out = ADP + phosphate + iron ferrichrome/in
   note: natural substrates
   ids: MetaCyc TRANS-RXN-298; BRENDA BS141443
- ABC-type ferric citrate transporter (EC 7.2.2.18): ATP + H2O + ferric dicitrate/out = ADP + phosphate + ferric dicitrate/in
   note: natural substrates
   ids: MetaCyc ABC-9-RXN; BRENDA BS141448
-  (EC 7.2.2); P-type Ca2+ transporter (EC 7.2.2.10); P-type Zn2+ transporter (EC 7.2.2.12); P-type Mn2+ transporter (EC 7.2.2.22); ABC-type Mn2+ transporter (EC 7.2.2.5): ATP + H2O + Mn2+/out = ADP + phosphate + Mn2+/in
   note: ATP phosphohydrolase (P-type, Mn2+-exporting).A P-type ATPase that undergoes covalent phosphorylation during the transport cycle. The enzyme, detected in lactobacillus spp., is a high affinity ATPase importing Mn2+ cf. |FRAME: RXN-20940 Mn2+-exporting ATPase| and |FRAME: RXN-20940 Mn2+-importing ABC transporter|.; natural substrates
   ids: MetaCyc 3.6.3.35-RXN,RXN-20940,TRANS-RXN-488; BRENDA BS141450
- ABC-type Cd2+ transporter (EC 7.2.2.2): S-(2,4-dinitrophenyl)glutathione/in + ATP + H2O = S-(2,4-dinitrophenyl)glutathione/out + ADP + phosphate
   note: natural substrates
   ids: MetaCyc TRANS-RXN-371; BRENDA BS141492
- ABC-type Cd2+ transporter (EC 7.2.2.2): GSH/in + ATP + H2O = GSH/out + ADP + phosphate
   note: natural substrates
   ids: MetaCyc RXN0-11,RXN0-21; BRENDA BS141495
- P-type Zn2+ transporter (EC 7.2.2.12); P-type Ag+ transporter (EC 7.2.2.15): ATP + H2O + Ag+/in = ADP + phosphate + Ag+/out
   note: natural substrates
   ids: MetaCyc 3.6.3.53-RXN; BRENDA BS141534
-  (EC 7.2.2); P-type Zn2+ transporter (EC 7.2.2.12); Cd2+-exporting ATPase (EC 7.2.2.21): ATP + H2O + Pb2+/in = ADP + phosphate + Pb2+/out
   note: natural substrates
   ids: MetaCyc TRANS-RXN-452; BRENDA BS165514
-  (EC 7.2.2); P-type Zn2+ transporter (EC 7.2.2.12); P-type Mg2+ transporter (EC 7.2.2.14): ATP + H2O + Co2+/in = ADP + phosphate + Co2+/out
   note: natural substrates
   ids: MetaCyc TRANS-RXN-459; BRENDA BS372455
- P-type Cu+ transporter (EC 7.2.2.8): ATP + a protein = ADP + a phosphoprotein
   note: general reaction; natural substrates
   ids: KEGG R00162; SABIO-RK 392; BRENDA BS323335,BS323385
-  (EC 7.2.2.k): siderophore-bound Fe(III) + H2O + ATP = siderophore-bound Fe(III) + phosphate + ADP + H+
   note: natural substrates
   ids: MetaCyc 3.6.3.34-RXN
- ABC-type ferric enterobactin transporter (EC 7.2.2.17): ATP + iron(III)-enterobactin complex + H2O = ADP + phosphate + iron(III)-enterobactin complex + H+
   note: natural substrates
   ids: MetaCyc ABC-10-RXN
- ABC-type ferric hydroxamate transporter (EC 7.2.2.16): ATP + ferric hydroxamate complex + H2O = ADP + phosphate + ferric hydroxamate complex + H+
   note: natural substrates
   ids: MetaCyc ABC-11-RXN
-  (EC 7.2.2): ATP + queuosine + H2O = ADP + phosphate + queuosine + H+
   note: natural substrates
   ids: MetaCyc RXN-21036
-  (EC 7.2.2): Co+ + ATP + H2O = Co+ + ADP + phosphate + H+
   note: natural substrates
   ids: MetaCyc TRANS-RXN-417
-  (EC 7.2.2): iron(III)-petrobactin + ATP + H2O = iron(III)-petrobactin + ADP + phosphate + H+
   note: natural substrates
   ids: MetaCyc TRANS-RXN-453
-  (EC 7.2.2.k): iron(III) vibriobactin + ATP + H2O = iron(III) vibriobactin + ADP + phosphate + H+
   note: natural substrates
   ids: MetaCyc TRANS-RXN-504
-  (EC 7.2.2): petrobactin + ATP + H2O = petrobactin + ADP + phosphate + H+
   note: natural substrates
   ids: MetaCyc TRANS-RXN8J2-98
- ABC-type Cd2+ transporter (EC 7.2.2.2): Cd x glutathione S2/cytoplasm + ATP + H2O = Cd x glutathione S2/vacuole + phosphate
   note: natural substrates
   ids: BRENDA BS190154
- P-type Cu2+ transporter (EC 7.2.2.9): ATP + H2O + cisplatin/in = ADP + phosphate + cisplatin/out
   note: natural substrates
   ids: BRENDA BS402461
- ABC-type ferric hydroxamate transporter (EC 7.2.2.16): ATP + H2O + iron coprogen/out = ADP + phosphate + iron coprogen/in
   note: natural substrates
   ids: BRENDA BS141445
- ABC-type ferric citrate transporter (EC 7.2.2.18): ATP + H2O + Fe3+-dicitrate-[dicitrate-binding protein][side 1] = ADP + phosphate + Fe3+-dicitrate[side 2] + [dicitrate-binding protein][side 1]
   note: natural substrates
   ids: BRENDA BR52548
- ABC-type ferric hydroxamate transporter (EC 7.2.2.16): ATP + H2O + Fe3+-hydroxamate complex-[hydroxamate-binding protein][side 1] = ADP + phosphate + Fe3+-hydroxamate complex[side 2] + [hydroxamate-binding protein][side 1]
   note: natural substrates
   ids: BRENDA BR22792
- ABC-type Cd2+ transporter (EC 7.2.2.2): ATP + H2O + leukotriene C4[side 1] = ADP + phosphate + leukotriene C4[side 2]
   note: natural substrates
   ids: BRENDA BS444239
- ABC-type Zn2+ transporter (EC 7.2.2.20): ATP + H2O + Zn2+-[zinc-binding protein][side 1] = ADP + phosphate + Zn2+[side 2] + [zinc-binding protein][side 1]
   note: natural substrates
   ids: BRENDA BR52855
- ABC-type Zn2+ transporter (EC 7.2.2.20): ATP + H2O + Zn2+-[zinc-binding protein][side1] = ADP + phosphate + Zn2+[side2] + [zinc-binding protein][side2]
   note: natural substrates
   ids: BRENDA BS448469
- ABC-type ferric enterobactin transporter (EC 7.2.2.17): ATP + H2O + Fe3+-enterobactin complex-[enterobactin-binding protein][side 1] = ADP + phosphate + Fe3+-enterobactin complex[side 2] + [enterobactin-binding protein][side 1]
   note: natural substrates
   ids: BRENDA BR52547
- ABC-type Mn2+ transporter (EC 7.2.2.5): ATP + H2O + Mn2+-[manganese-binding protein][side 1] = ADP + phosphate + Mn2+[side 2] + [manganese-binding protein][side 1]
   note: natural substrates, generic
   ids: BRENDA BR22793
- P-type Mn2+ transporter (EC 7.2.2.22): ATP + H2O + Mn2+[side 1] = ADP + phosphate + Mn2+[side 2]
   note: natural substrates, generic
   ids: BRENDA BR53261
- ABC-type ferric hydroxamate transporter (EC 7.2.2.16): ATP + H2O + desferrioxamine/out = ADP + phosphate + desferrioxamine/in
   note: natural substrates
   ids: BRENDA BS141447
- ABC-type Ni2+ transporter (EC 7.2.2.11): ATP + H2O + Ni2+-[nickel-binding protein][side 1] = ADP + phosphate + Ni2+[side 2] + [nickel-binding protein][side 1]
   note: natural substrates
   ids: BRENDA BR22785
- ABC-type Cd2+ transporter (EC 7.2.2.2): bilirubin/cytoplasm + ATP + H2O = bilirubin/vacuole + ADP + phosphate
   note: natural substrates
   ids: BRENDA BS190156
- ABC-type ferric enterobactin transporter (EC 7.2.2.17): ATP + H2O + enterobactin/out = ADP + phosphate + enterobactin/in
   note: natural substrates
   ids: BRENDA BS141449
- ABC-type ferric hydroxamate transporter (EC 7.2.2.16); ABC-type ferric enterobactin transporter (EC 7.2.2.17): ATP + H2O + iron(III) hydroxamates/out = ADP + phosphate + iron(III) hydroxamates/in
   note: natural substrates, generic
   ids: BRENDA BS141442
- ABC-type ferric hydroxamate transporter (EC 7.2.2.16): ATP + H2O + iron aerobactin/out = ADP + phosphate + iron aerobactin/in
   note: natural substrates
   ids: BRENDA BS141444
- P-type Ag+ transporter (EC 7.2.2.15): ATP + H2O + Ag+[side 1] = ADP + phosphate + Ag+[side 2]
   note: natural substrates
   ids: BRENDA BR22806
- ABC-type Fe3+ transporter (EC 7.2.2.7): ATP + H2O + Fe3+-[iron-binding protein][side 1] = ADP + phosphate + Fe3+[side 2] + [iron-binding protein][side 1]
   note: natural substrates
   ids: BRENDA BR22788
- P-type Ca2+ transporter (EC 7.2.2.10): ATP + H2O + 2 Ca2+[cytoplasm side] = ADP + phosphate + 2 Ca2+[lumen side]
   note: natural substrates, generic
   ids: BRENDA BS432687
- ABC-type Cd2+ transporter (EC 7.2.2.2): diazaborine/cytoplasm + ATP + H2O = diazaborine/vacuole + ADP + phosphate
   note: natural substrates
   ids: BRENDA BS190157
- ABC-type ferric hydroxamate transporter (EC 7.2.2.16): ATP + H2O + rhodotorulic acid/out = ADP + phosphate + rhodotorulic acid/in
   note: natural substrates
   ids: BRENDA BS141446
- ABC-type Ni2+ transporter (EC 7.2.2.11): ATP + H2O + Bi3+-[bismuth-binding protein][side 1] = ADP + phosphate + Bi3+[side 2] + [bismuth-binding protein][side 1]
   note: natural substrates, generic
   ids: BRENDA BS446118
- ABC-type Ni2+ transporter (EC 7.2.2.11): ATP + H2O + Co2+-[cobalt-binding protein][side 1] = ADP + phosphate + Co2+[side 2] + [cobalt-binding protein][side 1]
   note: natural substrates, generic
   ids: BRENDA BS446126
- ABC-type Cd2+ transporter (EC 7.2.2.2): ATP + H2O + Co2+[side 1] = ADP + phosphate + Co2+[side 2]
   note: natural substrates, generic
   ids: BRENDA BS446127
- ABC-type ferric hydroxamate transporter (EC 7.2.2.16): ATP + H2O + ferrioxamine B/out = ADP + phosphate + ferrioxamine B/in
   note: natural substrates
   ids: BRENDA BS394737
- ABC-type ferric hydroxamate transporter (EC 7.2.2.16): ATP + H2O + ferrichrome/out = ADP + phosphate + ferrichrome/in
   note: natural substrates
   ids: BRENDA BS394736